Particulate Matter (part 37 of 42)
Mus musculus, Comparative Toxicogenomics Database, MeSH D052638

- Particulate Matter promotes the reaction [Antigens, Dermatophagoides affects B cell homeostasis], in Lung (PMID 36975775)
- [Particulate Matter results in increased abundance of Nitrates] which affects B cell homeostasis, in Blood (PMID 35964746)
- [Air Pollutants results in increased abundance of Particulate Matter] which results in increased behavior (PMID 32636363)
- [Coal results in increased abundance of Particulate Matter] promotes the reaction [OVAL protein affects behavior], in Head (PMID 30713661)
- [Coal results in increased abundance of Particulate Matter] which affects behavior, in Head (PMID 30713661)
- OVAL protein promotes the reaction [[Coal results in increased abundance of Particulate Matter] which affects behavior], in Head (PMID 30713661)
- Particulate Matter affects behavior (PMID 33823232)
- [Rotenone co-treated with Particulate Matter] affects behavior (PMID 33823232)
- Sirolimus inhibits the reaction [[Rotenone co-treated with Particulate Matter] affects behavior] (PMID 33823232)
- [Air Pollutants results in increased abundance of Particulate Matter] which affects blood circulation, in Uterine Artery (PMID 39002939)
- Particulate Matter results in increased blood coagulation, fibrin clot formation, in Lung (PMID 22262770)
- SIRT1 protein affects the reaction [Particulate Matter results in increased blood coagulation, fibrin clot formation], in Lung (PMID 22262770)
- [Air Pollutants results in increased abundance of Particulate Matter] which affects bone growth, in Femur (PMID 37792558)
- [Air Pollutants results in increased abundance of Particulate Matter] which affects brain development, in Fetus (PMID 39002939)
- [Air Pollutants results in increased abundance of Particulate Matter] which affects brown fat cell proliferation, in Adipose Tissue, Brown (PMID 38705039)
- Particulate Matter promotes the reaction [Antigens, Dermatophagoides results in increased CD4-positive, alpha-beta T cell activation], in Lung, CD4-Positive T-Lymphocytes (PMID 29846732)
- mito-carboxy proxyl inhibits the reaction [Particulate Matter results in increased cell death], in Pulmonary Alveoli, Epithelial Cells, Cells, Cultured (PMID 22355787)
- Particulate Matter results in increased cell death, in Pulmonary Alveoli, Epithelial Cells, Cells, Cultured (PMID 22355787)
- andrographolide inhibits the reaction [[Tobacco Smoke Pollution results in increased abundance of Particulate Matter] which results in decreased cell growth], in Insulin-Secreting Cells (PMID 37987454)
- [Tobacco Smoke Pollution results in increased abundance of Particulate Matter] which results in decreased cell growth, in Insulin-Secreting Cells (PMID 37987454)
- Particulate Matter results in decreased cell migration, in Fibroblasts, Cell Line (PMID 25336953)
- Particulate Matter results in increased cell migration, in Pulmonary Alveoli, Epithelial Cells, Cell Line (PMID 37126650)
- [Air Pollutants results in increased abundance of Particulate Matter] which results in decreased cell population proliferation, in RAW 264.7 Cells (PMID 36008994)
- [Air Pollutants results in increased abundance of Particulate Matter] which results in increased cell population proliferation, in Aorta, Myocytes, Smooth Muscle, Cells, Cultured (PMID 30682754)
- [Air Pollutants results in increased abundance of Particulate Matter] which results in increased cell population proliferation, in Pulmonary Artery, Myocytes, Smooth Muscle (PMID 30682754)
- [APOE protein affects the susceptibility to Dietary Fats] affects the reaction [Particulate Matter results in increased cell population proliferation], in Lung, Macrophages (PMID 24330719)
- [APOE protein affects the susceptibility to Dietary Fats] affects the reaction [Particulate Matter results in increased cell population proliferation], in Lung, Neutrophils (PMID 24330719)
- CYBB gene mutant form inhibits the reaction [Particulate Matter results in decreased cell population proliferation], in Dopaminergic Neurons, Cells, Cultured (PMID 15319363)
- GATA3 protein affects the reaction [[Particulate Matter co-treated with Antigens, Dermatophagoides] results in increased cell population proliferation], in Lung, Eosinophils (PMID 27315767)
- IKBKB protein affects the reaction [Particulate Matter results in increased cell population proliferation], in Lung, Macrophages (PMID 29410383)
- Particulate Matter analog results in decreased cell population proliferation, in RAW 264.7 Cells (PMID 36008994)
- [Particulate Matter co-treated with Antigens, Dermatophagoides] results in increased cell population proliferation, in Lung, Dendritic Cells (PMID 27315767)
- [Particulate Matter co-treated with Antigens, Dermatophagoides] results in increased cell population proliferation, in Lung, Neutrophils (PMID 27315767)
- [Particulate Matter co-treated with Antigens, Dermatophagoides] results in increased cell population proliferation, in Lung, CD4-Positive T-Lymphocytes (PMID 27315767)
- [Particulate Matter co-treated with Antigens, Dermatophagoides] results in increased cell population proliferation, in Lung, CD8-Positive T-Lymphocytes (PMID 27315767)
- [Particulate Matter co-treated with Antigens, Dermatophagoides] results in increased cell population proliferation, in Lung, Eosinophils (PMID 27315767)
- Particulate Matter results in decreased cell population proliferation, in Leydig Cells, Cell Line (PMID 18805477)
- Particulate Matter results in decreased cell population proliferation, in Dopaminergic Neurons, Cells, Cultured (PMID 15319363)
- Particulate Matter results in decreased cell population proliferation, in Fibroblasts, Cell Line (PMID 25336953)
- Particulate Matter results in decreased cell population proliferation, in Macrophages, Cell Line (PMID 24977413)
- Particulate Matter results in decreased cell population proliferation, in Spleen (PMID 15004186)
- Particulate Matter results in increased cell population proliferation, in Leukocytes (PMID 24376072)
- Particulate Matter results in increased cell population proliferation, in Bone Marrow, Endothelial Cells, Stem Cells (PMID 25144474)
- Particulate Matter results in increased cell population proliferation, in Lung, Macrophages (PMID 24330719, 29410383)
- Particulate Matter results in increased cell population proliferation, in Lung, Neutrophils (PMID 24330719)
- Particulate Matter results in increased cell population proliferation, in Lymphocytes (PMID 23576315)
- QB 102 inhibits the reaction [Particulate Matter results in decreased cell population proliferation], in Fibroblasts, Cell Line (PMID 25336953)
- RAG2 protein affects the reaction [[Particulate Matter co-treated with Antigens, Dermatophagoides] results in increased cell population proliferation], in Lung, Eosinophils (PMID 27315767)
- U 0126 inhibits the reaction [Particulate Matter results in decreased cell population proliferation], in Fibroblasts, Cell Line (PMID 25336953)
- [Vehicle Emissions results in increased abundance of Particulate Matter] which results in decreased cell population proliferation, in Corpus Callosum, Oligodendroglia (PMID 34214084)
- [Vehicle Emissions results in increased abundance of Particulate Matter] which results in decreased cell population proliferation, in Testis, Epithelial Cells, Cell Line, Transformed (PMID 38768936)
- [Vehicle Emissions results in increased abundance of Particulate Matter] which affects cellular calcium ion homeostasis, in Myocytes, Cardiac, Cell Line (PMID 36246901)
- [Air Pollutants results in increased abundance of Particulate Matter] which results in decreased cellular iron ion homeostasis, in Neural Stem Cells, Cell Line, Tumor (PMID 35608139)
- [[Air Pollutants results in increased abundance of Particulate Matter] which results in decreased cellular iron ion homeostasis] which results in increased abundance of Iron, in Neural Stem Cells, Cell Line, Tumor (PMID 35608139)
- ferrostatin-1 inhibits the reaction [[Air Pollutants results in increased abundance of Particulate Matter] which results in decreased cellular iron ion homeostasis], in Neural Stem Cells, Cell Line, Tumor (PMID 35608139)
- ferrostatin-1 inhibits the reaction [[[Air Pollutants results in increased abundance of Particulate Matter] which results in decreased cellular iron ion homeostasis] which results in increased abundance of Iron], in Neural Stem Cells, Cell Line, Tumor (PMID 35608139)
- [Air Pollutants, Occupational results in increased abundance of Particulate Matter] which results in decreased cellular metabolic process, in Lung, Epithelial Cells, Cell Line (PMID 27208422)
- [Air Pollutants results in increased abundance of Particulate Matter] which affects cellular metabolic process, in Body Regions (PMID 24886175)
- [Air Pollutants results in increased abundance of Particulate Matter] which results in decreased cellular metabolic process, in RAW 264.7 Cells (PMID 36008994)
- [Air Pollutants results in increased abundance of Particulate Matter] which results in increased cellular metabolic process, in Aorta, Myocytes, Smooth Muscle, Cells, Cultured (PMID 30682754)
- astaxanthine inhibits the reaction [[Vehicle Emissions results in increased abundance of Particulate Matter] which results in decreased cellular metabolic process], in Microglia, Cell Line (PMID 33008094)
- Glutathione inhibits the reaction [[Vehicle Emissions results in increased abundance of Particulate Matter] which results in decreased cellular metabolic process], in Testis, Epithelial Cells, Cell Line, Transformed (PMID 38768936)
- GYY 4137 inhibits the reaction [[Vehicle Emissions results in increased abundance of Particulate Matter] which results in decreased cellular metabolic process], in Testis, Epithelial Cells, Cell Line, Transformed (PMID 38768936)
- Particulate Matter analog results in decreased cellular metabolic process, in RAW 264.7 Cells (PMID 36008994)
- Particulate Matter results in decreased cellular metabolic process, in Lung, Epithelial Cells, Cell Line (PMID 27208422)
- Particulate Matter results in increased cellular metabolic process, in Fetus, Cerebral Cortex, Neurons (PMID 39180775)
- [Vehicle Emissions results in increased abundance of Particulate Matter] which results in decreased cellular metabolic process, in Microglia, Cell Line (PMID 33008094)
- [Vehicle Emissions results in increased abundance of Particulate Matter] which results in decreased cellular metabolic process, in Testis, Epithelial Cells, Cell Line, Transformed (PMID 38768936)
- [Air Pollutants results in increased abundance of Particulate Matter] which affects cellular nitric oxide homeostasis, in RAW 264.7 Cells (PMID 36008994)
- [[Air Pollutants results in increased abundance of Particulate Matter] which affects cellular nitric oxide homeostasis] which results in increased abundance of Nitrites, in RAW 264.7 Cells, Extracellular Fluid (PMID 36008994)
- KDM5C protein inhibits the reaction [[Particulate Matter results in increased detection of oxidative stress] which results in decreased cellular respiration], in Fetus, Cerebral Cortex, Neurons, Mitochondria (PMID 39180775)
- KDM6A protein inhibits the reaction [[Particulate Matter results in increased detection of oxidative stress] which results in decreased cellular respiration], in Fetus, Cerebral Cortex, Neurons, Mitochondria (PMID 39180775)
- [Particulate Matter results in increased detection of oxidative stress] which results in decreased cellular respiration, in Fetus, Cerebral Cortex, Neurons, Mitochondria (PMID 39180775)
- [Vehicle Emissions results in increased abundance of Particulate Matter] which results in decreased cellular respiration, in Myocytes, Cardiac, Cells, Cultured (PMID 30975218)
- [APOE protein affects the susceptibility to Particulate Matter] which results in increased cellular response to DNA damage stimulus, in Liver (PMID 17602821)
- NFE2L2 gene mutant form promotes the reaction [Particulate Matter results in increased cellular response to DNA damage stimulus], in Lung (PMID 11437637)
- [[Ozone results in increased oxidation of Particulate Matter] which results in increased chemical synthesis of Aerosols] which results in increased cellular response to DNA damage stimulus, in Plasma (PMID 25361045)
- Particulate Matter affects the reaction [OGG1 affects cellular response to DNA damage stimulus], in Lung (PMID 17364943)
- Particulate Matter results in increased cellular response to DNA damage stimulus, in Lung (PMID 11437637, 12684091, 12919962)
- Particulate Matter results in increased cellular response to DNA damage stimulus, in Macrophages, Cell Line (PMID 24977413)
- [Particulate Matter results in increased cellular response to DNA damage stimulus] which results in increased abundance of 8-Hydroxy-2'-Deoxyguanosine, in Lung (PMID 22355787)
- Rosmarinic Acid inhibits the reaction [Particulate Matter results in increased cellular response to DNA damage stimulus], in Lung (PMID 12684091)
- Vitamin D inhibits the reaction [Particulate Matter results in increased cellular response to DNA damage stimulus], in Lung (PMID 30698894)
- AHR gene mutant form inhibits the reaction [[[Particulate Matter co-treated with Free Radicals] results in increased cellular response to nitrosative stress] which results in increased abundance of 3-nitrotyrosine], in Lung (PMID 38310335)
- [[Particulate Matter co-treated with Free Radicals] results in increased cellular response to nitrosative stress] which results in increased abundance of 3-nitrotyrosine, in Lung (PMID 38310335)
- [NFE2L2 gene mutant form affects the susceptibility to Particulate Matter] which results in increased cellular response to xenobiotic stimulus, in Bronchi (PMID 18614404)
- Particulate Matter results in increased central nervous system myelination, in Corpus Callosum (PMID 28087836)
- fumonisin B1 inhibits the reaction [Particulate Matter results in increased ceramide biosynthetic process], in Bronchi, Epithelial Cells (PMID 27376354)
- Particulate Matter results in increased ceramide biosynthetic process, in Bronchi, Epithelial Cells (PMID 27376354)
- Particulate Matter results in increased chemotaxis, in Lung, Neutrophils (PMID 30447258)
- VCAM1 protein inhibits the reaction [Particulate Matter results in increased chemotaxis], in Lung, Neutrophils (PMID 30447258)
- [Particulate Matter co-treated with Dietary Fats] results in increased cholesterol biosynthetic process, in Serum (PMID 31513887)
- Particulate Matter promotes the reaction [Dietary Fats results in increased cholesterol biosynthetic process], in Serum (PMID 29571893)
- Particulate Matter results in decreased cholesterol biosynthetic process, in Hippocampus, Neurons, Cell Line (PMID 30055298)
- Particulate Matter results in increased cholesterol biosynthetic process, in Serum (PMID 29571893)
- [Dietary Fats co-treated with Particulate Matter] results in decreased cholesterol homeostasis, in Blood (PMID 27128347)
- [[Dietary Fats co-treated with Particulate Matter] results in decreased cholesterol homeostasis] which results in increased abundance of Cholesterol, in Blood (PMID 27128347)
- Particulate Matter affects cholesterol homeostasis, in Serum (PMID 24045146)
- Particulate Matter results in decreased cholesterol homeostasis, in Blood (PMID 27128347)
- [Particulate Matter results in decreased cholesterol homeostasis] which results in decreased abundance of Cholesterol, HDL, in Blood (PMID 27128347)
- [Particulate Matter results in decreased cholesterol homeostasis] which results in increased abundance of Cholesterol, LDL, in Blood (PMID 27128347)
- [Air Pollutants results in increased abundance of Particulate Matter] which affects cholesterol metabolic process, in Liver (PMID 32780721)
- [Air Pollutants results in increased abundance of Particulate Matter] which affects cholesterol metabolic process, in Serum (PMID 39979029)
- [[Air Pollutants results in increased abundance of Particulate Matter] which affects cholesterol metabolic process] which results in increased abundance of Cholesterol, in Liver (PMID 32780721)
- [[Air Pollutants results in increased abundance of Particulate Matter] which affects cholesterol metabolic process] which results in increased abundance of Cholesterol, in Serum (PMID 39979029)
- Carnosine inhibits the reaction [[Particulate Matter results in increased negative regulation of telomere maintenance via telomerase] which results in decreased chromosome, telomeric region], in Leukocytes, Mononuclear, Telomere (PMID 40172909)
- Carnosine inhibits the reaction [[Particulate Matter results in increased negative regulation of telomere maintenance via telomerase] which results in decreased chromosome, telomeric region], in Endothelial Progenitor Cells, Telomere (PMID 40172909)
- [Particulate Matter results in increased negative regulation of telomere maintenance via telomerase] which results in decreased chromosome, telomeric region, in Leukocytes, Mononuclear, Telomere (PMID 40172909)
- [Particulate Matter results in increased negative regulation of telomere maintenance via telomerase] which results in decreased chromosome, telomeric region, in Endothelial Progenitor Cells, Telomere (PMID 40172909)
- [Particulate Matter results in increased negative regulation of telomere maintenance via telomerase] which results in decreased chromosome, telomeric region, in Bone Marrow Cells, Telomere (PMID 40172909)
- [Air Pollutants results in increased abundance of Particulate Matter] which affects coenzyme A metabolic process, in Plasma (PMID 39002939)
- [[Air Pollutants results in increased abundance of Particulate Matter] which affects coenzyme A metabolic process] which affects the abundance of Coenzyme A, in Plasma (PMID 39002939)
- [Ovalbumin co-treated with Particulate Matter] results in increased collagen biosynthetic process, in Lung (PMID 35335934)
- Particulate Matter results in increased collagen biosynthetic process, in Lung (PMID 32873817)
- [Air Pollutants results in increased abundance of Particulate Matter] which results in increased collagen fibril organization, in Lung (PMID 29753072, 33780121)
- [Air Pollutants results in increased abundance of Particulate Matter] which results in increased collagen fibril organization, in Liver (PMID 39979029)
- [[Air Pollutants results in increased abundance of Particulate Matter] which results in increased collagen fibril organization] which results in increased abundance of Hydroxyproline, in Lung (PMID 33780121)
- Berberine inhibits the reaction [Particulate Matter results in increased collagen fibril organization], in Lung (PMID 37839514)
- Particulate Matter results in increased collagen fibril organization, in Lung (PMID 34147136, 37126650, 37839514)
- Particulate Matter results in increased collagen fibril organization, in Heart (PMID 34147136)
- PRKAA2 protein affects the reaction [[Air Pollutants results in increased abundance of Particulate Matter] which results in increased collagen fibril organization], in Lung (PMID 29753072)
- [PRKAA2 protein affects the susceptibility to [Air Pollutants results in increased abundance of Particulate Matter]] which affects collagen fibril organization, in Lung (PMID 29753072)
- shikonin inhibits the reaction [[Tobacco Smoke Pollution results in increased abundance of Particulate Matter] which results in increased collagen fibril organization], in Lung (PMID 35787437)
- [Tobacco Smoke Pollution results in increased abundance of Particulate Matter] which results in increased collagen fibril organization, in Lung (PMID 35787437)
- [asarum oil results in increased abundance of Oils, Volatile] inhibits the reaction [[Ovalbumin co-treated with Particulate Matter] results in increased collagen metabolic process], in Lung (PMID 35335934)
- Dexamethasone inhibits the reaction [[Ovalbumin co-treated with Particulate Matter] results in increased collagen metabolic process], in Lung (PMID 35335934)
- Particulate Matter affects corpus callosum development, in Corpus Callosum (PMID 28087836)
- [Vehicle Emissions results in increased abundance of Particulate Matter] which affects cysteine-type endopeptidase activity, in Heart (PMID 29709705)
- [Vehicle Emissions results in increased abundance of Particulate Matter] which affects cysteine-type endopeptidase activity, in Liver (PMID 29709705)
- [Vehicle Emissions results in increased abundance of Particulate Matter] which affects cysteine-type endopeptidase activity, in Lung (PMID 29709705)
- Oleic Acid promotes the reaction [[[Vehicle Emissions results in increased abundance of Particulate Matter] which co-treated with Pyruvic Acid] results in decreased cytochrome-c oxidase activity], in Liver, Mitochondria (PMID 31340670)
- [[Vehicle Emissions results in increased abundance of Particulate Matter] which co-treated with Pyruvic Acid] results in decreased cytochrome-c oxidase activity, in Liver, Mitochondria (PMID 31340670)
- [Vehicle Emissions results in increased abundance of Particulate Matter] promotes the reaction [[[OVAL protein results in increased inflammatory response to antigenic stimulus] which results in increased cytokine production involved in inflammatory response] which results in increased secretion of IL13 protein], in Lung (PMID 28495853)
- [Vehicle Emissions results in increased abundance of Particulate Matter] promotes the reaction [[[OVAL protein results in increased inflammatory response to antigenic stimulus] which results in increased cytokine production involved in inflammatory response] which results in increased secretion of IL5 protein], in Lung (PMID 28495853)
- Particulate Matter results in increased defense response to virus, in Lung, Macrophages, Alveolar (PMID 34271066)
- Particulate Matter results in decreased dendrite arborization, in Hippocampus, Neurons (PMID 21727897)
- Particulate Matter results in decreased dendrite extension, in CA3 Region, Hippocampal, Pyramidal Cells (PMID 21727897)
- CCR2 gene mutant form inhibits the reaction [Particulate Matter results in increased dendritic cell migration], in Lung, Dendritic Cells (PMID 21906792)
- CCR6 gene mutant form inhibits the reaction [Particulate Matter results in increased dendritic cell migration], in Lung, Dendritic Cells (PMID 21906792)
- Particulate Matter results in increased dendritic cell migration, in Lung, Dendritic Cells (PMID 21906792)
- Particulate Matter results in decreased dendritic spine morphogenesis, in CA1 Region, Hippocampal, Pyramidal Cells (PMID 21727897)
- 6-hydroxy-2,5,7,8-tetramethylchroman-2-carboxylic acid inhibits the reaction [[Particulate Matter results in increased detection of oxidative stress] which results in increased abundance of Reactive Oxygen Species], in Macrophages, Cell Line, Transformed (PMID 37919797)
- [Air Pollutants results in increased abundance of Particulate Matter] which affects detection of oxidative stress, in Hippocampus (PMID 34150234)
- [[Air Pollutants results in increased abundance of Particulate Matter] which affects detection of oxidative stress] which results in increased abundance of Malondialdehyde, in Hippocampus (PMID 34150234)
- [Air Pollutants results in increased abundance of Particulate Matter] which results in increased detection of oxidative stress, in Aorta, Thoracic (PMID 34327871)
- [Air Pollutants results in increased abundance of Particulate Matter] which results in increased detection of oxidative stress, in Brain (PMID 39180775)
- [[Air Pollutants results in increased abundance of Particulate Matter] which results in increased detection of oxidative stress] which results in increased abundance of S-(3-hydroxypropyl)cysteine N-acetate, in Aorta, Thoracic (PMID 34327871)
- [[Air Pollutants results in increased abundance of Particulate Matter] which results in increased detection of oxidative stress] which results in increased abundance of Thiobarbituric Acid Reactive Substances, in Aorta, Thoracic (PMID 34327871)
- astaxanthine inhibits the reaction [[[Vehicle Emissions results in increased abundance of Particulate Matter] which results in increased detection of oxidative stress] which results in increased abundance of Nitrites], in Microglia, Cell Line (PMID 33008094)
- Berberine inhibits the reaction [[Particulate Matter results in increased detection of oxidative stress] which results in decreased abundance of Glutathione], in Lung (PMID 37839514)
- Berberine inhibits the reaction [[Particulate Matter results in increased detection of oxidative stress] which results in increased abundance of Malondialdehyde], in Lung (PMID 37839514)
- diphenyleneiodonium inhibits the reaction [Glucose promotes the reaction [[Particulate Matter results in increased detection of oxidative stress] which results in increased abundance of Reactive Oxygen Species]], in Macrophages, Cell Line, Transformed (PMID 37919797)
- diphenyleneiodonium inhibits the reaction [[Particulate Matter results in increased detection of oxidative stress] which results in increased abundance of Reactive Oxygen Species], in Macrophages, Cell Line, Transformed (PMID 37919797)
- Glucose promotes the reaction [[Particulate Matter results in increased detection of oxidative stress] which results in increased abundance of Reactive Oxygen Species], in Macrophages, Cell Line, Transformed (PMID 37919797)
- KDM5C protein inhibits the reaction [[Particulate Matter results in increased detection of oxidative stress] which results in increased abundance of Superoxides], in Fetus, Cerebral Cortex, Neurons, Mitochondria (PMID 39180775)
- KDM6A protein inhibits the reaction [[Particulate Matter results in increased detection of oxidative stress] which results in increased abundance of Superoxides], in Fetus, Cerebral Cortex, Neurons, Mitochondria (PMID 39180775)
- Particulate Matter results in increased detection of oxidative stress, in Nasal Cavity, Epithelium (PMID 27187980)
- Particulate Matter results in increased detection of oxidative stress, in Lung (PMID 34147136, 37782690, 37839514)
- Particulate Matter results in increased detection of oxidative stress, in Fetus, Cerebral Cortex, Neurons (PMID 39180775)
- Particulate Matter results in increased detection of oxidative stress, in Macrophages, Cell Line, Transformed (PMID 37919797)
- [Particulate Matter results in increased detection of oxidative stress] which results in decreased abundance of Glutathione, in Lung (PMID 37839514)
- [Particulate Matter results in increased detection of oxidative stress] which results in increased abundance of 3-nitrotyrosine, in Lung (PMID 34147136)
- [Particulate Matter results in increased detection of oxidative stress] which results in increased abundance of 4-hydroxy-2-nonenal, in Lung (PMID 34147136)
- [Particulate Matter results in increased detection of oxidative stress] which results in increased abundance of Malondialdehyde, in Lung (PMID 37839514)
- [Particulate Matter results in increased detection of oxidative stress] which results in increased abundance of Reactive Oxygen Species, in Lung (PMID 34147136)
- [Particulate Matter results in increased detection of oxidative stress] which results in increased abundance of Reactive Oxygen Species, in Macrophages, Cell Line, Transformed (PMID 37919797)
- [Particulate Matter results in increased detection of oxidative stress] which results in increased abundance of Superoxides, in Fetus, Cerebral Cortex, Neurons, Mitochondria (PMID 39180775)
- [Vehicle Emissions results in increased abundance of Particulate Matter] which results in increased detection of oxidative stress, in Microglia, Cell Line (PMID 33008094)
- [Vehicle Emissions results in increased abundance of Particulate Matter] which results in increased detection of oxidative stress, in Testis, Epithelial Cells, Cell Line, Transformed (PMID 38768936)
- [[Vehicle Emissions results in increased abundance of Particulate Matter] which results in increased detection of oxidative stress] which results in decreased abundance of Glutathione, in Testis, Epithelial Cells, Cell Line, Transformed (PMID 38768936)
- [[Vehicle Emissions results in increased abundance of Particulate Matter] which results in increased detection of oxidative stress] which results in increased abundance of Malondialdehyde, in Testis, Epithelial Cells, Cell Line, Transformed (PMID 38768936)
- [[Vehicle Emissions results in increased abundance of Particulate Matter] which results in increased detection of oxidative stress] which results in increased abundance of Nitrites, in Microglia, Cell Line (PMID 33008094)
- Particulate Matter results in increased DNA catabolic process, in Lung (PMID 37782690)
- [Air Pollutants results in increased abundance of Particulate Matter] which results in decreased DNA methylation, in Lung (PMID 30731271)
- [Vehicle Emissions results in increased abundance of Particulate Matter] which affects DNA methylation on cytosine within a CG sequence, in Myocytes, Cardiac, Cells, Cultured (PMID 30975218)
- [[Vehicle Emissions results in increased abundance of Particulate Matter] which affects DNA methylation on cytosine within a CG sequence] which affects the expression of ETV4 mRNA, in Myocytes, Cardiac, Cells, Cultured (PMID 30975218)
- [[Vehicle Emissions results in increased abundance of Particulate Matter] which affects DNA methylation on cytosine within a CG sequence] which affects the expression of GLIPR2 mRNA, in Myocytes, Cardiac, Cells, Cultured (PMID 30975218)
- [[Vehicle Emissions results in increased abundance of Particulate Matter] which affects DNA methylation on cytosine within a CG sequence] which affects the methylation of ERDR1X intron, in Myocytes, Cardiac, Cells, Cultured (PMID 30975218)
- [[Vehicle Emissions results in increased abundance of Particulate Matter] which affects DNA methylation on cytosine within a CG sequence] which affects the methylation of GNAS intron, in Myocytes, Cardiac, Cells, Cultured (PMID 30975218)
